MNXR186366: peroxidase

Reaction: H2O2 + 2 hispidin = 3,14'-bihispidinyl + 2 H2O
Mass and charge balanced.
Compounds:
- H2O2 (MNXM732620; chebi:16240), H2O2, charge 0, SMILES [H]OO[H]
- hispidin (MNXM738258; chebi:190288), C13H9O5, charge -1, SMILES O=C1C=C([O-])C=C(/C=C/C2=CC(O)=C(O)C=C2)O1
- 3,14'-bihispidinyl (MNXM818714; metacycM:CPD-20620), C26H16O10, charge -2, SMILES O=C1C=C([O-])C=C(/C=C/C2=C(C3=C([O-])C=C(/C=C/C4=CC(O)=C(O)C=C4)OC3=O)C=C(O)C(O)=C2)O1
- H2O (WATER; mnx:WATER), H2O, charge 0, SMILES [H]O[H]
EC numbers: 1.11.1.7 (peroxidase)

The same reaction in each source database:
- MetaCyc RXN-19129: 2 hispidin + hydrogen peroxide => 3,14'-bihispidinyl + 2 H2O
- ModelSEED rxn45563: H2O2 + 2 2-[2-(3,4-dihydroxyphenyl)ethenyl]-6-hydroxy-pyran-4-one = 2 H2O + H+ + 3,14'-bihispidinyl
